Automatic matches of the figure's words to Homo sapiens gene names (unchecked): MUC1, MTOR, STAT3, CTNNB1
Automatic matches of the figure's words to Mus musculus gene names (unchecked): Muc1, Mtor, Stat3, Ctnnb1

Caption: MUC1 interacts with several oncogenic pathways like NF-κB. It can activate TGFβ-activated Kinase (TAK) directly and activated NFκB pathway promotes survival and metastasis in BC cells. Besides, MUC1-CD is necessary for TWIST activation and it correlates to overexpression of cyclin D in BC cells. Moreover, MUC1-CD inhibits P53 activity in BC cells, thus it blocks apoptosis in these cells. MUC1-CD has wide range of interactions with different oncogenic and apoptotic molecules. In general, it promotes cell proliferation and resistance to apoptosis in BC cells
Paper: MUC1 is a potential target to overcome trastuzumab resistance in breast cancer therapy. Aysooda Hosseinzadeh, et al. Cancer Cell Int. 2022;22:110. PMC8897942, F1
Pathway figure: MUC1 is a potential target to overcome trastuzumab resistance in breast cancer therapy
